A biosynthetic gene cluster
Organism: Burkholderia pyrrocinia (NCBI taxon 60550)
Biosynthetic class: NRPS, Type I; PKS
Locus: JPWP01000009.1, positions 926-56163
Annotation: completeness unknown, quality questionable.

Genes, in cluster order
- JM78_19255 (KFL51877.1; 239 aa, + strand): oleoyl-ACP hydrolase. predicted role: biosynthetic, additional; domain order Thioesterase
- JM78_19260 (KFL51878.1; 316 aa, + strand): NAD-dependent dehydratase. predicted role: biosynthetic, additional; domain order NAD_binding_4
- JM78_19265 (KFL51879.1; 436 aa, + strand): 2,4-diaminobutyrate 4-aminotransferase. predicted role: biosynthetic, additional; domain order Aminotran_3
- JM78_19270 (KFL51880.1; 328 aa, + strand): taurine catabolism dioxygenase TauD. predicted role: biosynthetic, additional; domain order TauD
- JM78_19275 (KFL51881.1; 1467 aa, + strand): beta-ketoacyl synthase. predicted role: biosynthetic; domain order CAL_domain - ACP - PKS_KS(Hybrid-KS) - PKS_DH
- JM78_19280 (KFL51882.1; 1107 aa, + strand): short-chain dehydrogenase. predicted role: biosynthetic, additional; domain order PKS_DH2 - PKS_KR - PKS_PP
- JM78_19285 (KFL51883.1; 4467 aa, + strand): amino acid adenylation protein. predicted role: biosynthetic; domain order PKS_KS(Hybrid-KS) - PKS_KR - PKS_PP - PKS_KS(Hybrid-KS) - PKS_AT - PP-binding - Aminotran_3 - Condensation_LCL - AMP-binding - PCP - Condensation_LCL
- JM78_19290 (KFL51884.1; 538 aa, + strand): beta-lactamase
- JM78_19295 (KFL51885.1; 1304 aa, + strand): amino acid adenylation protein. predicted role: biosynthetic; domain order AMP-binding - PCP - Epimerization - TIGR01720 - NRPS-COM_Cterm
- JM78_19300 (KFL51886.1; 3022 aa, + strand): amino acid adenylation protein. predicted role: biosynthetic; domain order Condensation_DCL - AMP-binding - PCP - Epimerization - Condensation_DCL - AMP-binding - PCP - Condensation_LCL
- JM78_19305 (KFL51887.1; 3165 aa, + strand): amino acid adenylation protein. predicted role: biosynthetic; domain order AMP-binding - PCP - Condensation_LCL - AMP-binding - PCP - Epimerization - TIGR01720 - Condensation_DCL - PCP - Thioesterase
- JM78_19310 (KFL51888.1; 218 aa, + strand): glycosyl transferase
- JM78_19315 (KFL51889.1; 159 aa, + strand): hypothetical protein
- JM78_19320 (KFL51890.1; 566 aa, + strand): ATP-binding protein. predicted role: transport
- JM78_19325 (KFL51891.1; 301 aa, + strand): LuxR family transcriptional regulator
- JM78_19330 (KFL51892.1; 63 aa, + strand): hypothetical protein
- JM78_19335 (KFL51893.1; 270 aa, - strand): LuxR family transcriptional regulator

Assembly line
Modules named Unk have no recorded position, so they may be out of order or listed twice.
Module Unk01 on JM78_19285 (NRPS type1): adenylation selecting serine [Structure-based inference; Sequence-based prediction]. inactive
Module Unk02 on JM78_19295 (NRPS type1): adenylation selecting R-beta-hydroxytyrosine [Structure-based inference; Sequence-based prediction]. inactive
Module Unk03 on JM78_19300 (NRPS type1): adenylation selecting 2,4-diaminobutyric acid [Structure-based inference; Sequence-based prediction]. inactive
Module Unk04 on JM78_19300 (NRPS type1): adenylation selecting glycine [Structure-based inference; Sequence-based prediction]. inactive
Module Unk05 on JM78_19305 (NRPS type1): adenylation selecting asparagine [Structure-based inference; Sequence-based prediction]. inactive
Module Unk06 on JM78_19305 (NRPS type1): adenylation selecting serine [Structure-based inference; Sequence-based prediction]. inactive

References: PMID 26910858, doi:10.1128/AEM.00377-11, doi:10.1021/bi900814c

This cluster makes occidiofungin A (MIBiG BGC0001711).

Compounds
- occidiofungin A: C54H78N12O19, 1198.5506 Da; SMILES CCCCOC1CNC(=O)[C@H](CC(N)=O)NC(=O)[C@H](CO)NC(=O)[C@H](CC(N)=O)NC(=O)CNC(=O)[C@H](CCCCN)NC(=O)[C@@H](NC(=O)[C@H](CC2=CNC3=C2C=CC=C3)NC(=O)CC(C1)OC1OC[C@@H](O)[C@H](O)[C@H]1O)C(O)C1=CC=C(O)C=C1; bioactivity: Antifungal; structure evidence: NMR [doi:10.1128/AEM.00377-11]; Mass spectrometry [doi:10.1128/AEM.00377-11]; database ids npatlas:NPA09265, npatlas:NPA009265